Musk
Organism: Rattus norvegicus
Protein name: Muscle, skeletal receptor tyrosine protein kinase

Ligands in cell-cell communication lists:
1. Agrn (Agrin): listed by ConnectomeDB2025; inferred from the human pair; PMID 8653787
2. Bmp4 (Bone morphogenetic protein 4): listed by ConnectomeDB2025; inferred from the human pair; PMID 27601729
3. Colq (Acetylcholinesterase collagenic tail peptide): listed by ConnectomeDB2025; PMID 15159418
4. Wnt11: listed by ConnectomeDB2025; inferred from the human pair; PMID 22309736
5. Wnt9a: listed by ConnectomeDB2025; inferred from the human pair; PMID 22309736